The Shiga Toxin B-Chain (ST-B) Family (TC 1.C.54)
=================================================

Transporter Classification Database family. Class 1: Channels/Pores; subclass 1.C: Pore-Forming Toxins (Proteins and Peptides).

The Shiga toxins I and II of E. coli are of the A-B type (like diphtheria toxin TC# 1.C.7)) and the Botulinum and Tetanus toxins (TC# 1.C.8). The intact toxins consist of one A chain (StxA) and 5 B chains (StxB). The five subunits (or B chains) bind glycolipids in the host eukaryotic cell membrane and form a pore that transports the enzymatic A-subunit into the cell. The A subunit is a glycosylase that catalyzes cleavage of a unique site in the 28S rRNA. Shiga toxins are also called verotoxins. They are encoded on the genomes of E. coli resident prophages of the lambda phage family.

A specific protein kinase C (PKC) isozyme, PKCδ, regulates the intracellular transport of the glycolipid-binding Shiga Toxin (Stx), which utilizes the retrograde pathway to intoxicate cells. Upon binding to cells, Stx was shown to specifically activate PKCδ. PKCδ, selectively regulates the endosome-to-Golgi transport of StxB. Upon inhibition or knockdown of PKCδ, StxB molecules colocalize less with giantin and more with EEA1, indicating that the molecules accumulate in endosomes, unable to reach the Golgi complex. The inhibition of Golgi transport reduces the toxic effect, demonstrating that transport of Stx to the cytosol is dependent on PKCδ activity (Torgersen et al., 2007).

Clathrin seems to be dispensable for some endocytic processes and, in several instances, no cytosolic coat protein complexes are detected at sites of membrane invagination. Hence, new principles must be invoked to account for the mechanical force driving membrane shape changes. Romer et al. (Romer et al. 2007) found that the Gb3 (glycolipid)-binding β-subunit of bacterial Shiga toxin induces narrow tubular membrane invaginations in human and mouse cells as well as in model membranes. In cells, tubule occurrence increases on energy depletion and inhibition of dynamin or actin functions. They suggest that the β-subunit induces lipid reorganization that favours negative membrane curvature. This, in turn, drives the formation of inward membrane tubules. The lateral growth of β-subunit-Gb3 microdomains may be limited by the invagination process which is regulated by membrane tension. The physical principles underlying this basic cargo-induced membrane uptake may be relevant to other internalization processes, creating a rationale for conceptualizing the perplexing diversity of endocytic routes (Romer et al., 2007).

The transport reaction catalyzed by ST-B proteins is:

ST-A (out) → ST-A (in)